PPP6R3 (protein phosphatase 6, regulatory subunit 3)
Signalling relations curated in SPIKE. Organism: Homo sapiens.

Upstream: ATM regulates (effect not stated) PPP6R3 by phosphorylation [Matsuoka 2007, PMID 17525332]
Interacts with: NFKBIE [PMID 14743216]; ANKRD28 (IP) [PMID 18186651]